Pathway figure: Mechanisms by which SCFAs regulate bone metabolism and inflammation in rheumatoid arthritis
Paper: A Potential Central Hub of Histamine in the Microbiota–Gut–Joint Axis in Rheumatoid Arthritis: Mechanisms and Translational Implications. Yiqing Kong, et al. Int J Mol Sci. 2026 Mar;27(5). PMC12984847, F2
Text mining of the figure suggests these Homo sapiens genes: HDAC4, HDAC6, HDAC1, HDAC3

Caption: Mechanisms by which SCFAs regulate bone metabolism and inflammation in rheumatoid arthritis. SCFAs produced by gut microbiota regulate host immunity and bone homeostasis via multiple pathways. By binding to FFAR2 (GPR43), SCFAs promote phosphate absorption, enhance intestinal barrier integrity, and suppress inflammatory gene expression. They also reduce osteoclast differentiation by downregulating TRAF6 and NFATc1 signaling. Butyrate and propionate shift osteoclast metabolism toward glycolysis and markedly inhibit TRAF6, a key mediator of osteoclastogenesis. Butyrate also limits osteoclastogenesis and joint damage via HDAC inhibition and KEGG pathway modulation, and reduces inflammation by suppressing cytokine release from iNKT cells. Together, these actions of SCFAs preserve bone integrity and attenuate RA progression. Created with BioGDP.com [33]
